Organism: Momordica charantia (Bitter gourd) (Balsam pear)

Member: Delta(12) acyl-lipid conjugase (11E,13E-forming), gene FADX, UniProt Q9SP61, EC 1.14.19.33
  a (9Z,12Z)-octadecadienoyl-containing glycerolipid + 2 Fe(II)-[cytochrome b5] + O2 + 2 H(+) = a (9Z,11E,13E)-octadecatrienoyl-containing glycerolipid + 2 Fe(III)-[cytochrome b5] + 2 H2O [RHEA:46368] PMID:10536026
  (9Z,12Z,15Z)-octadecatrienoyl-containing glycerolipid + 2 Fe(II)-[cytochrome b5] + O2 + 2 H(+) = a (9Z,11E,13E,15Z)-octadecatetraenoyl-containing glycerolipid + 2 Fe(III)-[cytochrome b5] + 2 H2O [RHEA:46372] PMID:10536026
  Location: Membrane; Multi-pass membrane protein

Pathway: polyunsaturated fatty acid biosynthesis (lipid metabolism) in Momordica charantia (Bitter gourd) (Balsam pear).
